Kinetic measurements of one enzymatic reaction
Papaver somniferum: Methyltransferases (EC 2.1.1), 7OMT (Q6WUC2). Source: (R,S)-Reticuline 7-O-methyltransferase and (R,S)-norcoclaurine 6-O-methyltransferase of Papaver somniferum - cDNA cloning and characterization of methyl transfer enzymes of alkaloid biosynthesis in opium poppy (PMID 14675446).
  - forward direction; recombinant; pH 8, 35 °C; concentration(S-Adenosyl-L-methionine) 0 to 0.0004 M, Vmax 1e-12 mol/s, Km(S-Adenosyl-L-methionine) 0.00026 M, kcat/Km((R,S)-Isoorientaline) 1400 M^-1 s^-1, Km((R,S)-Isoorientaline) 1.7e-05 M, kcat 0.02 s^-1, concentration((R,S)-Isoorientaline) 0 to 0.0004 M

Reaction: S-Adenosyl-L-methionine + (R,S)-Isoorientaline <-> Unknown + S-Adenosyl-L-homocysteine (SABIO-RK)
MetaNetX Reaction: MNXR131461